Relations of Homo sapiens CHD3 in Comparative Toxicogenomics Database, through Pathway Commons
Pathway Commons computed the links between genes from records about chemicals. Many just mean that two genes share a chemical or a treatment in the cited papers.

CHD3 has its expression controlled by NOG [PMID 27188386].
CHD3 has its state changed by ABCB1 [PMID 25728017, 28903495]; ALAD [PMID 16341691, 19515364, 20510440, 28903495, 30025905, 30081045]; ALDH2 [PMID 28212632, 28903495]; AQP7 [PMID 11972053, 32406909]; AQP9 [PMID 11972053, 19341753, 32406909]; AS3MT [PMID 28537708, 32406909]; BACH1 [PMID 28903495, 36096218]; CTSL [PMID 23968587, 32406909]; GCLM [PMID 25728017, 28903495]; GSTO1 [PMID 16930657, 32406909]; GSTT1 [PMID 25728017, 28903495]; HECTD4 [PMID 28212632, 28903495]; MT2A [PMID 22005883, 28903495]; MYL2 [PMID 28212632, 28903495]; PNP [PMID 12928150, 19248796, 32406909]; SLC11A2 [PMID 25483413, 28903495]; SLC4A7 [PMID 17687451, 28903495]; SLCO1B1 [PMID 16479312, 32406909]; STIM1 [PMID 24953315, 28903495]; TRPC1 [PMID 24953315, 28903495]; VDR [PMID 19515364, 20692022, 23433214, 28903495].
CHD3 is affected by 1-chloro-2,4-dinitrobenzene; 2,2',4,4'-Tetrabromodiphenyl ether [PMID 31675489]; 2,4,6-tribromophenol [PMID 31675489]; 2,4-dibromophenyl 2,4,6-tribromophenyl ether [PMID 31675489]; 3,3',5,5'-tetrabromobisphenol A [PMID 31675489]; 5-aza-2'-deoxycytidine [PMID 23300844]; CGP 52608 [PMID 28238834]; FR900359 [PMID 37730182]; Selenium [PMID 19244175]; acrolein [PMID 32699268]; aflatoxin B1 [PMID 27153756]; all-trans-retinoic acid [PMID 23724009]; alpha-pinene [PMID 32699268]; arsenite(3-) [PMID 32406909]; benzo[a]pyrene [PMID 22316170, 30157460]; bisphenol A [PMID 29275510, 31675489]; butanal [PMID 26079696, 30002397]; caffeine [PMID 35688186]; cisplatin [PMID 23300844, 27392435]; coumarin [PMID 35688186]; decabromodiphenyl ether [PMID 31675489]; dicrotophos [PMID 28302478]; dorsomorphin [PMID 27188386]; heptanal [PMID 30002397]; hexadecanoic acid [PMID 28073184].
CHD3 is affected by hexanal [PMID 30002397]; ivermectin [PMID 32959892]; lead(0) [PMID 28903495]; mercury dichloride [PMID 27188386]; nonanal [PMID 30002397]; octanal [PMID 30002397]; ozone [PMID 32699268]; paracetamol [PMID 29067470, 33387578]; pentanal [PMID 30002397]; propanal [PMID 26079696, 30002397]; quercetin [PMID 35688186]; sunitinib [PMID 31533062]; toluene [PMID 28245982]; valproic acid [PMID 23179753, 25979313, 27188386, 29154799]; volatile organic compound [PMID 32699268].
CHD3 is in a complex with G3BP1; RORA.